# S-Palmitoylprotein
KEGG compound C17202
Also called: Protein S-palmitoyl-L-cysteine

Properties:
- Formula: C20H36N2O3SR2

Reactions:
- S-Palmitoylprotein + H2O <=> Hexadecanoic acid + [Protein]-L-cysteine (R08602, EC 3.1.2.22)
- Palmitoyl-CoA + [Protein]-L-cysteine <=> S-Palmitoylprotein + CoA (R10484, EC 2.3.1.225)

Comment:
- Generic compound in reaction hierarchy

Cross-references:
- PubChem: 96023611
- ChEBI: 80958
